an acetyl-[PedN acyl-carrier protein] (cpd48568) in ModelSEED biochemistry

formula C16H28N3O9PR2S, charge 0; SMILES *[NH2+][C@@H](COP(=O)([O-])OCC(C)(C)[C@@H](O)C(=O)NCCC(=O)NCCSC(C)=O)C(*)=O

MetaCyc Acetyl-PedN-ACP

Formed in:
- H+ + a malonyl[PedN acyl-carrier protein] <=> CO2 + an acetyl-[PedN acyl-carrier protein] (rxn57425)
Consumed in:
- H2O + an acetyl-[PedN acyl-carrier protein] + (4S,5R)-5-hydroxy-4-methyl-3-oxohexanoyl-[PedI polyketide synthase] <=> H+ + a holo [PedD acyl-carrier protein] + 3-hydroxy-3-[(2S,3R)-3-hydroxybutan-2-yl]pentanedioyl-[PedI polyketide synthase] (rxn58103)